Analysis of Bioactive Components in the Fruit, Roots, and Leaves of Alpinia oxyphylla by UPLC-MS/MS
Analysis of Bioactive Components in the Fruit, Roots, and Leaves of Alpinia oxyphylla by UPLC-MS/MS. Li Ying, et al. Evid Based Complement Alternat Med. 2021;2021:5592518. PMC8286198, F2

Accumulation of flavonoids in the three tissues. (a) The heatmap scale ranges from −1 to +1 after data homogenization. (b) The biosynthetic pathway of flavonoids. The green color text indicates that the relative concentration was higher in the roots than in the other tissues, the purple color text indicates that the relative concentration was higher in the fruit, and the yellow color text indicates that the relative concentration was higher in the leaves.
